aflatoxin B1-lysine adduct
Rattus norvegicus, Comparative Toxicogenomics Database, MeSH C066451

Effects on cell and tissue processes:
- [Aflatoxin B1 affects aflatoxin metabolic process] which results in increased abundance of aflatoxin B1-lysine adduct, in Serum (PMID 34015426)
